Isopentenyl diphosphate biosynthesis via DXP pathway in Chlorobium phaeobacteroides (strain BS1)

Class: Isoprenoid biosynthesis

Sub-pathway: isopentenyl diphosphate from 1-deoxy-D-xylulose 5-phosphate
Step 1 of 6: 1-deoxy-D-xylulose 5-phosphate reductoisomerase, gene dxr (Cphamn1_0098), UniProt B3EK13, EC 1.1.1.267
  1-deoxy-D-xylulose 5-phosphate + NADPH + H(+) => 2-C-methyl-D-erythritol 4-phosphate + NADP(+) [RHEA:13717]
  Cofactors: Mg(2+), Mn(2+)
  Evidence for the pathway: by sequence model
Step 2 of 6: 2-C-methyl-D-erythritol 4-phosphate cytidylyltransferase, gene ispD (Cphamn1_1025), UniProt B3EQ34, EC 2.7.7.60
  2-C-methyl-D-erythritol 4-phosphate + CTP + H(+) = 4-CDP-2-C-methyl-D-erythritol + diphosphate [RHEA:13429]
  Function: Catalyzes the formation of 4-diphosphocytidyl-2-C-methyl-D-erythritol from CTP and 2-C-methyl-D-erythritol 4-phosphate (MEP).
  Evidence for the pathway: by sequence model
Step 3 of 6: 4-diphosphocytidyl-2-C-methyl-D-erythritol kinase, gene ispE (Cphamn1_0845), UniProt B3EP19, EC 2.7.1.148
  4-CDP-2-C-methyl-D-erythritol + ATP = 4-CDP-2-C-methyl-D-erythritol 2-phosphate + ADP + H(+) [RHEA:18437]
  Function: Catalyzes the phosphorylation of the position 2 hydroxy group of 4-diphosphocytidyl-2C-methyl-D-erythritol.
  Evidence for the pathway: by sequence model
Step 4 of 6: 2-C-methyl-D-erythritol 2,4-cyclodiphosphate synthase, gene ispF (Cphamn1_0610), UniProt B3EMU1, EC 4.6.1.12
  4-CDP-2-C-methyl-D-erythritol 2-phosphate = 2-C-methyl-D-erythritol 2,4-cyclic diphosphate + CMP [RHEA:23864]
  Cofactors: a divalent metal cation
  Function: Involved in the biosynthesis of isopentenyl diphosphate (IPP) and dimethylallyl diphosphate (DMAPP), two major building blocks of isoprenoid compounds. Catalyzes the conversion of 4-diphosphocytidyl-2-C-methyl-D-erythritol 2-phosphate (CDP-ME2P) to 2-C-methyl-D-erythritol 2,4-cyclodiphosphate (ME-CPP) with a corresponding release of cytidine 5-monophosphate (CMP).
  Evidence for the pathway: by sequence model
Step 6 of 6: 4-hydroxy-3-methylbut-2-enyl diphosphate reductase, gene ispH (Cphamn1_0456), UniProt B3EM42, EC 1.17.7.4
  isopentenyl diphosphate + 2 oxidized [2Fe-2S]-[ferredoxin] + H2O = (2E)-4-hydroxy-3-methylbut-2-enyl diphosphate + 2 reduced [2Fe-2S]-[ferredoxin] + 2 H(+) [RHEA:24488]
  dimethylallyl diphosphate + 2 oxidized [2Fe-2S]-[ferredoxin] + H2O = (2E)-4-hydroxy-3-methylbut-2-enyl diphosphate + 2 reduced [2Fe-2S]-[ferredoxin] + 2 H(+) [RHEA:24825]
  Cofactors: [4Fe-4S] cluster
  Evidence for the pathway: by sequence model
